A compound

Properties:
Formula: C32H43N5O5. CH4SO3
Exact mass: 673.3145
Mol weight: 673.82

The compound described above: Dihydro-alpha-ergocryptine mesylate
KEGG compound C13167
Also called: 9,10alpha-Dihydro-12'-hydroxy-5'alpha-isobutyl-2'-isopropylergotaman-3',6',18-trione monomethanesulphonate

Cross-references:
CAS: 14271-05-7
PubChem: 585231
ChEBI: 31487
NIKKAJI: J220.476B
